Glycine biosynthesis in Shewanella oneidensis (strain ATCC 700550 / JCM 31522 / CIP 106686 / LMG 19005 / NCIMB 14063 / MR-1)

Class: Amino-acid biosynthesis

Sub-pathway: glycine from L-serine
Step 1 of 1: Serine hydroxymethyltransferase, gene glyA (SO_3471), UniProt Q8EBN8, EC 2.1.2.1
  (6R)-5,10-methylene-5,6,7,8-tetrahydrofolate + glycine + H2O = (6S)-5,6,7,8-tetrahydrofolate + L-serine [RHEA:15481]
  Cofactors: pyridoxal 5'-phosphate
  Location: Cytoplasm
  Evidence for the pathway: by sequence model
